Pathway figure: Bcl-2 inhibition may act directly on tumor cells but may also target the nutrient supply to the tumor by disrupting the blood vessels that form around, and within, the tumor ()
Paper: Small-molecule inhibitors reveal a new function for Bcl-2 as a pro-angiogenic signaling molecule. Benjamin D. Zeitlin, et al. Curr Top Microbiol Immunol. ;348:10.1007/82_2010_109. PMC3812667, F1
Text mining of the figure suggests these Homo sapiens genes: CXCR2, CXCL1, CXCL8
Text mining of the figure suggests these Mus musculus genes: Cxcr2, Cxcl1, Stat3

Caption: Bcl-2 inhibition may act directly on tumor cells but may also target the nutrient supply to the tumor by disrupting the blood vessels that form around, and within, the tumor (). The effect of Bcl-2 on endothelial cells and angiogenic events is one that is becoming more recognized in recent years. Angiogenesis is the growth of new blood vessels from pre-existing vasculature and is an absolute requirement for tumor survival and expansion (). Over ten years ago Bcl-2 was shown to be upregulated in endothelial cells exposed to VEGF and that upregulation of Bcl-2 in these cells was sufficient to enhance tumor angiogenesis and tumor growth (; ). More recently, it was demonstrated that Bcl-2 functions as a pro-angiogenic signaling molecule in endothelial cells through a pathway that involves activation of the canonical NF-kB pathways resulting in upregulation of the angiogenic chemokines CXCL1 and CXCL8 (). Notably, Bcl-2 also activates the STAT3 signaling pathway in endothelial cells resulting in upregulation of VEGF secretion and induction of Bcl-2 expression in tumor cells via VEGFR1 (). Of the Bcl-2 family, Bfl-1/A1 has also demonstrated importance as a mediator for endothelial protection. However, this appears to be transient and related to inflammatory response rather than tumor angiogenesis (; ).
